Subunit: HNRNPF
Organism: Homo sapiens

Complexes listed under this subunit:
1. HNRNPF x3, NAA50 x3 [PDB; PDB:3tfy]